Reaction: UDP-glucose:anthocyanin 3'-O-beta-D-glucosyltransferase
KEGG reaction R07923

Equation
Delphinidin 3-glucoside 5-caffoyl-glucoside + UDP-glucose <=> Albireodelphin + UDP

Compounds
UDP (C00015, C9H14N2O12P2)
UDP-glucose (C00029, C15H24N2O17P2)
Delphinidin 3-glucoside 5-caffoyl-glucoside (C16313, C36H37O20)
Albireodelphin (C16354, C42H47O25)

Substrate-product pairs
UDP / UDP-glucose (RC00005)
Delphinidin 3-glucoside 5-caffoyl-glucoside / Albireodelphin (RC00171)

Pathways
Anthocyanin biosynthesis (map00942)
Biosynthesis of secondary metabolites (map01110)

Enzymes
delphinidin 3,5-di-O-glucoside 3'-O-glucosyltransferase (EC 2.4.1.238)

Orthologs
anthocyanin 3'-O-beta-glucosyltransferase (K12939)
